Curated model of A. baumannii ATCC 19606 (BioModels MODEL2406250008): Pyruvate metabolism ///
Organism: Acinetobacter baumannii ATCC 19606 = CIP 70.34 = JCM 6841
2 reactions and 3 genes.

- 2-Hydroxyethylenedicarboxylate -> Pyruvate + CO2 in the cytoplasm. 2-Hydroxyethylenedicarboxylate carboxy-lyase (pyruvate-forming) (EC 4.1.1.-), encoded by PROKKA_02118.
- Oxaloacetate + Diphosphate -> Phosphoenolpyruvate + CO2 + Orthophosphate in the cytoplasm. diphosphate:oxaloacetate carboxy-lyase (transphosphorylating;phosphoenolpyruvate-forming) (EC 4.1.1.38), encoded by PROKKA_01931 or PROKKA_01347.